Pathway figure: Interplay between HTLV-1 and the type-I interferon (IFN-I) induction pathway
Paper: HTLV-1 and Innate Immunity. Chloé Journo, et al. Viruses. 2011 Aug;3(8):1374-1394. PMC3185810, Figure 1
Candidate Homo sapiens genes, from OCR of the figure and alias matching: TLR3, TLR8, TLR9, TLR7, MYD88, TRAF6, TRAF3, IRF7, IRF3

Caption: Interplay between HTLV-1 and the type-I interferon (IFN-I) induction pathway. A simplified schematic of the TLR-induced IFN-I induction pathway is shown. Recognition of PAMPs by TLR3 induces the recruitment of the adaptor molecule TRIF. TRIF activates via TRAF3 the kinases TBK1 and IKKɛ that phosphorylate IFR3 and IRF7 transcription factors. IRF3/7 heterodimers activate transcription of IFN-I (especially IFN-β). This initial transcription and synthesis wave is followed by a second wave of IFN-α resulting from an amplification loop that involves IRF7. TLR7, 8 and 9, specifically expressed in pDCs, activate IRF7, which stimulates synthesis of IFN-α via MyD88, IRAK1/4 and TRAF6. In vitro, sensing of HTLV-1 induces TLR7-dependent IFN-α secretion by pDCs []. However, pDCs isolated from HTLV-1-infected individuals show an altered ability to produce IFN-α in response to viral stimulation (e.g., by HSV-1) []. In vitro, HTLV-1 Tax targets IRF3 function, but the data are conflicting: while some indicate an inhibitory effect of Tax mediated by SOCS1-induced IRF3 degradation [], others show constitutive activation of IRF3 by Tax [].
